Organism: Homo sapiens
EC: 2.4.1.212
Location: Membrane; Multi-pass membrane protein (Probable)
General function: Cell wall/membrane/envelope biogenesis
Specific function: Plays a role in hyaluronan/hyaluronic acid (HA) synthesis.
Domains: Glycos_transf_2 (PF00535), Chitin_synth_2 (PF03142)

## Reactions
UDP-alpha-N-acetyl-D-glucosamine + beta-D-glucuronosyl-(1->3)-N-acetyl-beta-D-glucosaminyl-(1->4)-(nascent hyaluronan) = Uridine 5'-diphosphate + N-acetyl-beta-D-glucosaminyl-(1->4)-beta-D-glucuronosyl-(1->3)-N-acetyl-beta-D-glucosaminyl-(1->4)-(nascent hyaluronan) (experimental data)
Uridine diphosphate glucuronic acid + N-acetyl-beta-D-glucosaminyl-(1->4)-beta-D-glucuronosyl-(1->3)-(nascent hyaluronan) = Uridine 5'-diphosphate + beta-D-glucuronosyl-(1->3)-N-acetyl-beta-D-glucosaminyl-(1->4)-beta-D-glucuronosyl-(1->3)-(nascent hyaluronan) (experimental data)

## Associated metabolites
Magnesium; Uridine diphosphate-N-acetylglucosamine; Uridine 5'-diphosphate; Uridine diphosphate glucuronic acid; Hyaluronic acid

## Pathways
hyaluronan biosynthesis

## Gene Ontology
Biological process: renal water absorption; positive regulation of cell proliferation; kidney development; positive regulation of urine volume; cellular response to tumor necrosis factor; cellular response to interleukin-1; cellular response to platelet-derived growth factor stimulus; hyaluronan biosynthetic process; cellular response to fluid shear stress; positive regulation of cell motility; positive regulation of monocyte aggregation
Cellular component: integral to plasma membrane
Function: transferase activity, transferring hexosyl groups; catalytic activity; transferase activity; transferase activity, transferring glycosyl groups
Molecular function: hyaluronan synthase activity

## References
PMID 15489334, PMID 8798477, PMID 15642402

Protein: Hyaluronan synthase 2 (gene HAS2, UniProt Q92819, HMDBP01874, locus 8q24.12); also called HA synthase 2, Hyaluronate synthase 2, Hyaluronic acid synthase 2